Organism: Synechococcus sp. (strain ATCC 27144 / PCC 6301 / SAUG 1402/1) (Anacystis nidulans)

Member: 7-cyano-7-deazaguanine synthase, gene queC (syc0221_c), UniProt Q5N5K7, EC 6.3.4.20
  7-carboxy-7-carbaguanine + NH4(+) + 2 ATP => 7-cyano-7-carbaguanine + 2 AMP + 2 diphosphate + 2 H(+) [RHEA:27982]
  7-carboxy-7-carbaguanine + ATP + H(+) => 7-carboxyadenylyl-7-carbaguanine + diphosphate [RHEA:85175]
  7-carboxyadenylyl-7-carbaguanine + NH4(+) => 7-amido-7-carbaguanine + AMP + 2 H(+) [RHEA:85179]
  7-amido-7-carbaguanine + ATP => 7-iminomethyladenylyl-7-carbaguanine + diphosphate [RHEA:85183]
  7-iminomethyladenylyl-7-carbaguanine => 7-cyano-7-carbaguanine + AMP + H(+) [RHEA:85187]
  Cofactors: Zn(2+)
  Function: Catalyzes the ATP-dependent conversion of 7-carboxy-7-deazaguanine (CDG) to 7-cyano-7-deazaguanine (preQ(0)).
  Evidence for the pathway: by sequence model

Pathway: 7-cyano-7-deazaguanine biosynthesis (purine metabolism) in Synechococcus sp. (strain ATCC 27144 / PCC 6301 / SAUG 1402/1) (Anacystis nidulans).
